ASN2 (SGD:S000003356)
GO-CAM causal activity model. Organism: Saccharomyces cerevisiae S288C.

Annotated activities:
- ASN2 has asparagine synthase (glutamine-hydrolyzing) activity [direct assay: PMID 6105958]
- ASN2 acts in L-asparagine biosynthetic process [genetic interaction: PMID 8951815]
Other statements:
- ASN2 (located in cytoplasm) [high throughput direct assay: PMID 14562095]